Candidate Homo sapiens genes, from OCR of the figure and alias matching: CD86, CD80, CD28

Caption: Initiation of a productive T-cell response involves integration of a primary signal delivered through the T-cell receptor (TCR) and major histocompatibility complex (MHC)–peptide, followed by a second signal delivered through the CD28–CD80 or CD28–CD86 pathway (Panel A). After initiation of T-cell activation, other inhibitory checkpoint interactions can shut down T-cell activity (Panel B). Pathways that may be affected as a consequence of both positive and negative second signals are listed at the bottom of the figure. CTLA-4 denotes cytotoxic T-lymphocyte–associated protein 4.
Paper: Tolerance in the Age of Immunotherapy. Jeffrey A. Bluestone, et al. N Engl J Med. ;383(12):1156-1166. PMC7534289, F1
Pathway figure: Two-Signal Models of Costimulatory and Inhibitory Pathways
